Lipid IV(A) biosynthesis in Bacteroides thetaiotaomicron (strain ATCC 29148 / DSM 2079 / JCM 5827 / CCUG 10774 / NCTC 10582 / VPI-5482 / E50)

Class: Glycolipid biosynthesis

Sub-pathway: lipid IV(A) from (3R)-3-hydroxytetradecanoyl-[acyl-carrier-protein] and UDP-N-acetyl-alpha-D-glucosamine
Step 2 of 6: Bifunctional enzyme LpxC/FabZ, gene lpxC/fabZ (BT_4206), UniProt Q8A015, EC 3.5.1.108, 4.2.1.59
  a UDP-3-O-[(3R)-3-hydroxyacyl]-N-acetyl-alpha-D-glucosamine + H2O = a UDP-3-O-[(3R)-3-hydroxyacyl]-alpha-D-glucosamine + acetate [RHEA:67816]
  a (3R)-hydroxyacyl-[ACP] = a (2E)-enoyl-[ACP] + H2O [RHEA:13097]
  Cofactors: Zn(2+)
  Location: Cytoplasm
Step 6 of 6: Tetraacyldisaccharide 4'-kinase, gene lpxK (BT_1880), UniProt Q8A6K1, EC 2.7.1.130
  a lipid A disaccharide + ATP = a lipid IVA + ADP + H(+) [RHEA:67840]
  Evidence for the pathway: by sequence model
